programmed cell death 1 ligand 1

Ligands:
- Approved drug: adebrelimab (antibody, binding; human)
- Approved drug: atezolizumab (antibody, binding, selective; pKd 9.0-10.0; human)
- Approved drug: avelumab (antibody, binding, selective; pIC50 10.1; human)
- Approved drug: benmelstobart (antibody, binding; human)
- Approved drug: cosibelimab (antibody, binding; pKd 9.1; human)
- Approved drug: cosibelimab (antibody, binding; pKd 9.2; monkey)
- Approved drug: durvalumab (antibody, binding, selective; pKd 8.7; human)
- Approved drug: envafolimab (antibody, binding, selective; pKd 8.5; human; PMID 28280600)
- Approved drug: retlirafusp alfa (antibody, binding, selective; human; PMID 36280870)
- Approved drug: sugemalimab (antibody, binding; human; PMID 34984540)
- Approved drug: tagitanlimab (antibody, binding, selective; human)
- bintrafusp alfa (antibody, binding, selective; human; PMID 29088859)
- BMS-1001 (inhibitor, binding; pIC50 8.6; human)
- BMS-1166 (inhibitor, binding; pIC50 8.9; human; PMID 28613862)
- BMS-202 (inhibitor, inhibition; pIC50 7.7; human; PMID 28613862)
- BMS-202 (inhibitor, inhibition; pIC50 7.4; human; PMID 38348878)
- BMS-202 (inhibitor, inhibition; pIC50 7.0; human; PMID 38739112)
- BMS-986238 (inhibitor, inhibition; human)
- EP26 (inhibitor, binding; pKd 6.2; human; PMID 38739112)
- EP26 (inhibitor, binding; pKd 6.3; mouse; PMID 38739112)
- EP26 (inhibitor, inhibition; pIC50 5.8; human; PMID 38739112)
- INCB086550 (inhibitor, inhibition; pIC50 8.0; human)
- PD-L1 inhibitor D6 [PMID: 40153736] (inhibitor, binding; pKd 6.6; human; PMID 40153736)
- PD-L1/VISTA dual inhibitor P17 (inhibitor, inhibition; pIC50 6.8; human; PMID 39731560)
- S4-1 (inhibitor, binding; pKd 7.2; human; PMID 36579489)
- S4-1 (inhibitor, inhibition; pIC50 8.2; human; PMID 36579489)
- X14 (inhibitor, binding; pIC50 7.8; human; PMID 38348878)
- X14 (inhibitor, binding; pKd 7.8; human; PMID 38348878)
- X14 (inhibitor, binding; pKd 6.4; mouse; PMID 38348878)
- compound T.14 (inhibitor, binding; human; PMID 30878834)
- Example 4 [WO2017202275A1] (binding; human)